Pathway figure: This review seeks to offer a comprehensive look at how salidroside impacts gut microbiota and its potential therapeutic role in treating atherosclerosis
Paper: Effects of salidroside on atherosclerosis: potential contribution of gut microbiota. Si-Fan Fei, et al. Front Pharmacol. 2024;15(NA). PMC11292615, F0
Text mining of the figure suggests these Homo sapiens genes: TLR4, NOTCH2, MTOR, MYD88, NLRP3

Caption: This review seeks to offer a comprehensive look at how salidroside impacts gut microbiota and its potential therapeutic role in treating atherosclerosis. (A) Salidroside has been shown to have a positive impact on atherosclerosis by promoting the growth of beneficial bacteria and decreasing the levels of harmful bacteria in the body. (B) Salidroside has been shown to enhance the integrity and function of the intestinal mucosal barrier through its ability to suppress NF-κB and p38 MAPK signaling pathways, modulate the NF-κB/MAPK/JAK-STAT3 signaling pathways and increase the expression of antimicrobial peptides HD-5 and HD-6. (C) Salidroside can reduce TMAO production through reducing the abundance of Firmicutes and Proteobacteria. (D) Salidroside can improve the expression of SCFAs, through increasing the abundance of some special bacteria. (E) Salidroside can reduce LPS-induced inflammation, which is associated with the inhibition of the ROS-mediated PI3K/AKT/mTOR signaling pathway, the downregulation of exosome miR-199a-5p, and the attenuation of the Notch-Hes signaling pathway. (F) Salidroside can inhibit NLRP3-associated gut-coronary axis, including TLR4/MyD88/NF-κB/NLRP3 signaling pathway, AMPK/NF-κB/NLRP3 signaling pathway, and P2X7/NF-κB/NLRP3 signaling pathway
